LMAN2: innate immunity interactions
Curated in InnateDB. Organism: Homo sapiens.

- ISG15 interacts with LMAN2 (physical association). affinity chromatography technology, PMID 16009940; unspecified method, epithelial cell, cervical cancer cell line, PMID 16009940